Pathway: L-lysine biosynthesis via DAP pathway
Organism: Legionella pneumophila (strain Corby)

Class: Amino-acid biosynthesis

Sub-pathway: (S)-tetrahydrodipicolinate from L-aspartate
Step 3 of 4: 4-hydroxy-tetrahydrodipicolinate synthase, gene dapA (LPC_1780), UniProt A5IEB3, EC 4.3.3.7
  L-aspartate 4-semialdehyde + pyruvate = (2S,4S)-4-hydroxy-2,3,4,5-tetrahydrodipicolinate + H2O + H(+) [RHEA:34171]
  Location: Cytoplasm
  Function: Catalyzes the condensation of (S)-aspartate-beta-semialdehyde [(S)-ASA] and pyruvate to 4-hydroxy-tetrahydrodipicolinate (HTPA).
  Evidence for the pathway: by sequence model
Step 4 of 4: 4-hydroxy-tetrahydrodipicolinate reductase, gene dapB (LPC_0152), UniProt A5I9V1, EC 1.17.1.8
  (S)-2,3,4,5-tetrahydrodipicolinate + NAD(+) + H2O = (2S,4S)-4-hydroxy-2,3,4,5-tetrahydrodipicolinate + NADH + H(+) [RHEA:35323]
  (S)-2,3,4,5-tetrahydrodipicolinate + NADP(+) + H2O = (2S,4S)-4-hydroxy-2,3,4,5-tetrahydrodipicolinate + NADPH + H(+) [RHEA:35331]
  Location: Cytoplasm
  Function: Catalyzes the conversion of 4-hydroxy-tetrahydrodipicolinate (HTPA) to tetrahydrodipicolinate.
  Evidence for the pathway: by sequence model

Sub-pathway: LL-2,6-diaminopimelate from (S)-tetrahydrodipicolinate (succinylase route)
Step 1 of 3: 2,3,4,5-tetrahydropyridine-2,6-dicarboxylate N-succinyltransferase, gene dapD (LPC_2405), UniProt A5IG27, EC 2.3.1.117
  (S)-2,3,4,5-tetrahydrodipicolinate + succinyl-CoA + H2O = (S)-2-succinylamino-6-oxoheptanedioate + CoA [RHEA:17325]
  Location: Cytoplasm
  Evidence for the pathway: by sequence model
Step 3 of 3: Succinyl-diaminopimelate desuccinylase, gene dapE (LPC_2406), UniProt A5IG28, EC 3.5.1.18
  N-succinyl-(2S,6S)-2,6-diaminopimelate + H2O = (2S,6S)-2,6-diaminopimelate + succinate [RHEA:22608]
  Cofactors: Zn(2+), Co(2+)
  Evidence for the pathway: by sequence model

Sub-pathway: DL-2,6-diaminopimelate from LL-2,6-diaminopimelate
Step 1 of 1: Diaminopimelate epimerase, gene dapF (LPC_2978), UniProt A5IHM9, EC 5.1.1.7
  (2S,6S)-2,6-diaminopimelate = meso-2,6-diaminopimelate [RHEA:15393]
  Location: Cytoplasm
  Function: Catalyzes the stereoinversion of LL-2,6-diaminopimelate (L,L-DAP) to meso-diaminopimelate (meso-DAP), a precursor of L-lysine and an essential component of the bacterial peptidoglycan.
  Evidence for the pathway: by sequence model
